MNXR160423: Formation of 1-Palmitoleoylglycerophosphocholine (Delta 9) by Phospholipase A2

Reaction: 1-(9Z-hexadecenoyl)-sn-glycero-3-phosphocholine (MNXM32519) + R total 2 position (MNXM739609) = phosphatidylcholine(1+) (MNXM726687) + H2O (WATER)
Not balanced or not checked.

The same reaction in each source database:
- BiGG PCHOLPALME_HSPLA2 (Formation of 1-Palmitoleoylglycerophosphocholine (Delta 9) by Phospholipase A2): H+ + R total 2 position + 1-Palmitoleoylglycerophosphocholine (Delta 9) = H2O H2O + Phosphatidylcholine (homo sapiens)
